# Protein G6b (gene G6B, UniProt O95866, HMDBP07706)

Organism: Homo sapiens
Location: Single-pass type I membrane protein; Isoform A:Cell membrane
General function: Involved in heparin binding
Specific function: Inhibits platelet aggregation and activation by agonists such as ADP and collagen-related peptide. Appears to operate in a calcium-independent manner. Isoform B is a putative inhibitory receptor. Isoform A may be its activating counterpart

## Associated metabolites
Calcium

## References
PMID 14574404, PMID 15489334, PMID 18088087, PMID 12665801, PMID 14656967, PMID 11544253, PMID 15848171, PMID 17311996